Reaction: CO2 (MNXM13) + methylamine (MNXM255) + an alcohol (MNXM730846) = an N-methyl carbamate ester (MNXM1563010) + H2O (WATER)
Not balanced or not checked.

The same reaction in each source database:
- MetaCyc: an N-methyl carbamate ester + H2O + H+ => an alcohol + methylamine + CO2

Names: N-methylcarbamate hydrolase
EC numbers: 3.5.1.137 (N-methylcarbamate hydrolase)
Source identifiers: MetaCyc RXN-22491
MetaNetX MNXR199345
